Possible Homo sapiens genes, matched automatically to the figure's text: CGAS, RNASEL, RNASE1, CH25H, USP18, STAT1, IFI16, AIM2, MAVS, IRF7, IRF3, IRF1

Caption: Cytosolic nucleic acid pattern recognition and activation of ISGs. Cytosolic pattern-recognition receptors (PRRs) recognize viral double-stranded (ds) or single-stranded (ss) DNA or RNA. AIM2-like receptors (ALRs), such as IFI16, DAI, or AIM2 itself, specialize in DNA detection, whereas RIG-I-like receptors (RLR)—RIG-I and MDA5—specialize in RNA detection. Cyclic GMP-AMP synthase acts as an additional DNA sensor. 2′-5′-oligoadenylate synthetase (OAS) senses foreign RNA and produces 2′-5′ adenylic acid, which activates latent RNase (RNaseL). Degradation products produced by RNaseL further stimulate RLRs. Protein kinase R (PKR) is an additional sensor for foreign RNA. PRR signals are transduced to transcription factor activity by stimulator of IFN genes (STING) and mitochondrial antiviral-signaling protein (MAVS) at the ER/mitochondrion-associated membrane. Activation of STING/MAVS leads to phosphorylation of interferon (IFN) response factors 3 or 7 (IRF3/7), or to phosphorylation and ubiquitin-mediated degradation of IκB. Phosphorylated dimers of IRF3/7 or NF-κB translocate to the nucleus, where they bind to and activate specific promoters, triggering expression of IFN as well as a subset of ISGs. These ISGs include IRFs and PRRs but also antiviral effectors such as viperin. IFN induces gene expression via the JAK-STAT pathway, resulting in expression of a large spectrum of ISGs that can be divided into antiviral effectors and negative or positive regulators of IFN signaling. A special case of positive regulators is IRF1, which upon expression directly translocates to the nucleus to enhance expression of a subset of ISGs.
Paper: Interferon-Stimulated Genes: A Complex Web of Host Defenses. William M. Schneider, et al. Annu Rev Immunol. ;32:513-545. PMC4313732, F2
Pathway figure: Cytosolic nucleic acid pattern recognition and activation of ISGs
